Caption: MapMan display of coordinated changes in the expression levels of genes involved in the ubiquitin-dependent degradation pathway in genotypes 195 and 80 upon the flowering of genotype 80. Shown are DEGs between NL and ML in genotypes 195 (a) and 80 (b). Squares represent DEGs; red and blue indicate up- and downregulated genes, respectively
Paper: Identification and characterization of regulatory pathways involved in early flowering in the new leaves of alfalfa (Medicago sativa L.) by transcriptome analysis. Dongmei Ma, et al. BMC Plant Biol. 2021;21:8. PMC7788926, F8
Pathway figure: MapMan display of coordinated changes in the expression levels of genes involved in the ubiquitin-dependent degradation pathway in genotypes 195 and 80 upon the flowering of genotype 80
